Organism: Acidithiobacillus ferrooxidans (strain ATCC 53993 / BNL-5-31) (Leptospirillum ferrooxidans (ATCC 53993))

Sub-pathway: (S)-dihydroorotate from bicarbonate
Step 2 of 3: Aspartate carbamoyltransferase catalytic subunit, gene pyrB (Lferr_2666), UniProt B5EQG3, EC 2.1.3.2
  carbamoyl phosphate + L-aspartate = N-carbamoyl-L-aspartate + phosphate + H(+) [RHEA:20013]
  Function: Catalyzes the condensation of carbamoyl phosphate and aspartate to form carbamoyl aspartate and inorganic phosphate, the committed step in the de novo pyrimidine nucleotide biosynthesis pathway.
  Evidence for the pathway: by sequence model

Sub-pathway: orotate from (S)-dihydroorotate (quinone route)
Step 1 of 1: Dihydroorotate dehydrogenase (quinone), gene pyrD (Lferr_1911), UniProt B5EL46, EC 1.3.5.2
  (S)-dihydroorotate + a quinone = orotate + a quinol [RHEA:30187]
  Cofactors: FMN
  Location: Cell membrane; Peripheral membrane protein
  Evidence for the pathway: by sequence model

Sub-pathway: UMP from orotate
Step 1 of 2: Orotate phosphoribosyltransferase, gene pyrE (Lferr_1029), UniProt B5EQ26, EC 2.4.2.10
  orotidine 5'-phosphate + diphosphate = orotate + 5-phospho-alpha-D-ribose 1-diphosphate [RHEA:10380]
  Cofactors: Mg(2+)
  Function: Catalyzes the transfer of a ribosyl phosphate group from 5-phosphoribose 1-diphosphate to orotate, leading to the formation of orotidine monophosphate (OMP).
  Evidence for the pathway: by sequence model

Pathway: UMP biosynthesis via de novo pathway (pyrimidine metabolism) in Acidithiobacillus ferrooxidans (strain ATCC 53993 / BNL-5-31) (Leptospirillum ferrooxidans (ATCC 53993)).
